Pathway figure: MiRNA in treatment of gout arthritis
Paper: Unraveling the impact of miRNAs on gouty arthritis: diagnostic significance and therapeutic opportunities. Sherif S. Abdel Mageed, et al. Naunyn Schmiedebergs Arch Pharmacol. 2024 Nov 19;398(4). PMC11978694, F5
Possible Homo sapiens genes, matched automatically to the figure's text: TLR2, SOCS1, NLRP3, EREG, NFAT5, ZEB2, MYD88, KLF2, VEGFA, TLR4

Caption: Role of miRNA in treatment of gout arthritis. hsa-miR-155 acts as a proinflammatory regulator via SH2 domain-containing inositol phosphatase 1 (SHIP-1) down-regulation and provokes the production of proinflammatory cytokines, such as TNF-α and IL-1β. hsa-miR-155 promotes inflammation by targeting anti-inflammatory molecules such as SOCS1, a negative regulator of pro-inflammatory cytokines. hsa-miR-34a modulation may have an impact on urate levels and could potentially be explored as a therapeutic approach. hsa-miR-449a influences the expression of HDAC1, which mediates the generation of cytokine production in MSU crystals. hsa-miR-192-5p targets NFAT5which is associated with the activation of macrophages and TLR-promoted arthritis. hsa-miR-23a-5p enhances inflammation in gout by stimulating MyD88/NF-κB. hsa-miR-142-3p promotes the inflammatory response by binding with ZEB2 to activate the NF-κB signaling. hsa-miR-146a acts on the TLR4/MyD88/NF-KB signaling pathway. hsa-miR-3146 triggers the formation of neutrophil extracellular traps. hsa-miR-92a influences KLF2/ VEGFA. hsa-miR-663 interacts with TGF-β1 to target and control the expression of PTEN. hsa-miR-302b exerts a negative regulatory effect on the production of IL-1β. hsa-miR-488 and hsa-miR-920 have the capability to directly bind to the 3′ untranslated region (UTR) of IL-1β and particularly alter its function. hsa-miR-223-3p and hsa-miR-22-3p decrease the synthesis of IL-1β by specifically targeting NLRP3. hsa-miR-221-5p has been detected to greatly suppress the expression of TNF-α, IL-8, and IL-1β. EREG: epiregulin; IL-1β: interleukin-1 beta; IL-6: interleukin-6; KLF2: Krüppel-like factor 2; MyD88: myeloid differentiation primary-response protein 88; NETs: neutrophil extracellular traps; NFAT5: nuclear factor of activated T-cells 5; NF-κB: nuclear factor kappa B; SOCS1: suppressor of cytokine signaling 1; TGF-β1: transforming growth factor-β1; TLR2: toll-like receptor 2; TLR4: toll-like receptor 4; URAT1: urate transporter 1; VEGFA: vascular endothelial growth factor A; ZEB2: zinc finger E-box binding homeobox. This figure was created with BioRender (https://biorender.com/)
